Carbon Tetrachloride (part 11 of 15)
Mus musculus, Comparative Toxicogenomics Database, MeSH D002251

- [Carbon Tetrachloride co-treated with Ethanol] results in increased expression of RGS5 mRNA (PMID 30517762)
- ganoderic acid A inhibits the reaction [Carbon Tetrachloride results in increased expression of RHOA protein] (PMID 34029542)
- 4-O-methylhonokiol inhibits the reaction [[Ethanol co-treated with Carbon Tetrachloride] results in decreased expression of RIPK1 mRNA] (PMID 28689299)
- [Acetaminophen co-treated with Carbon Tetrachloride] results in increased expression of RIPK1 protein (PMID 29873576)
- [Ethanol co-treated with Carbon Tetrachloride] results in decreased expression of RIPK1 mRNA (PMID 28689299)
- [Acetaminophen co-treated with Carbon Tetrachloride] results in increased expression of RIPK3 protein (PMID 29873576)
- [Carbon Tetrachloride co-treated with Ethanol] results in increased expression of ROCK2 mRNA (PMID 30517762)
- [Carbon Tetrachloride co-treated with Ethanol] results in increased expression of RPS6KA1 mRNA (PMID 30517762)
- [Carbon Tetrachloride co-treated with Ethanol] results in increased expression of RTN1 mRNA (PMID 30517762)
- [Carbon Tetrachloride co-treated with Ethanol] results in increased expression of RTN4 mRNA (PMID 30517762)
- S1PR2 protein affects the reaction [Carbon Tetrachloride results in increased expression of TGFB1 mRNA] (PMID 17341687)
- S1PR2 protein affects the reaction [Carbon Tetrachloride results in increased expression of TIMP1 mRNA] (PMID 17341687)
- [Carbon Tetrachloride co-treated with Ethanol] results in decreased expression of SAA2 mRNA (PMID 30517762)
- [Carbon Tetrachloride co-treated with Ethanol] results in decreased expression of SAA3 mRNA (PMID 30517762)
- [Carbon Tetrachloride co-treated with Ethanol] results in decreased expression of SDC4 mRNA (PMID 30517762)
- Decitabine inhibits the reaction [Carbon Tetrachloride results in decreased expression of SEPTIN9 protein] (PMID 27939986)
- 3-methylquercetin inhibits the reaction [Carbon Tetrachloride results in increased expression of SERPINE1 protein] (PMID 27151496)
- [Carbon Tetrachloride co-treated with 1-trifluoromethoxyphenyl-3-(1-propionylpiperidine-4-yl)urea] results in increased expression of SERPINH1 mRNA (PMID 25827057)
- [Carbon Tetrachloride co-treated with Ethanol] results in increased expression of SERPINI1 mRNA (PMID 30517762)
- SHC1 protein promotes the reaction [Carbon Tetrachloride results in increased abundance of Hydrogen Peroxide] (PMID 32659284)
- SHC1 protein promotes the reaction [Carbon Tetrachloride results in increased abundance of Malondialdehyde] (PMID 32659284)
- SHC1 protein promotes the reaction [Carbon Tetrachloride results in increased expression of VIM protein] (PMID 32659284)
- [Carbon Tetrachloride co-treated with Ethanol] results in increased expression of SIGLECF mRNA (PMID 30517762)
- [mangostin co-treated with Carbon Tetrachloride] results in increased expression of and results in increased secretion of SIRT3 protein (PMID 30502394)
- SIRT3 protein affects the reaction [Carbon Tetrachloride results in decreased activity of SOD2 protein] (PMID 30368983)
- SIRT3 protein results in decreased susceptibility to Carbon Tetrachloride (PMID 30368983)
- [Carbon Tetrachloride co-treated with Ethanol] results in increased expression of SLAMF9 mRNA (PMID 30517762)
- alisol B 23-acetate promotes the reaction [Carbon Tetrachloride results in decreased expression of SLC10A1 mRNA] (PMID 25747392)
- [Carbon Tetrachloride co-treated with Ethanol] results in increased expression of SLC11A1 mRNA (PMID 30517762)
- [Carbon Tetrachloride co-treated with Ethanol] results in decreased expression of SLC22A4 mRNA (PMID 30517762)
- alisol B inhibits the reaction [[Dietary Fats co-treated with Carbon Tetrachloride] results in increased expression of SLC27A4 mRNA] (PMID 35745142)
- [Dietary Fats co-treated with Carbon Tetrachloride] results in increased expression of SLC27A4 mRNA (PMID 35745142)
- [Carbon Tetrachloride co-treated with Ethanol] results in decreased expression of SLC27A5 mRNA (PMID 30517762)
- [Carbon Tetrachloride co-treated with Ethanol] results in increased expression of SLPI mRNA (PMID 30517762)
- chrysin inhibits the reaction [Carbon Tetrachloride results in increased expression of SMAD2 mRNA] (PMID 26297989)
- phyllanthin inhibits the reaction [Carbon Tetrachloride results in increased expression of SMAD2 protein] (PMID 26337812)
- Silymarin inhibits the reaction [Carbon Tetrachloride results in increased expression of SMAD2 mRNA] (PMID 26297989)
- SMAD2 protein affects the susceptibility to Carbon Tetrachloride (PMID 16382155)
- chrysin inhibits the reaction [Carbon Tetrachloride results in increased expression of SMAD3 mRNA] (PMID 26297989)
- ganoderic acid A inhibits the reaction [Carbon Tetrachloride results in increased phosphorylation of SMAD3 protein] (PMID 34029542)
- oxymatrine inhibits the reaction [Carbon Tetrachloride results in increased expression of SMAD3 mRNA] (PMID 18395914)
- phyllanthin inhibits the reaction [Carbon Tetrachloride results in increased expression of SMAD3 protein] (PMID 26337812)
- Silymarin inhibits the reaction [Carbon Tetrachloride results in increased expression of SMAD3 mRNA] (PMID 26297989)
- SMAD3 protein affects the susceptibility to Carbon Tetrachloride (PMID 16382155)
- Vitamin D inhibits the reaction [Carbon Tetrachloride results in increased expression of SMAD3 mRNA] (PMID 33309619)
- Vitamin D inhibits the reaction [Carbon Tetrachloride results in increased expression of SMAD3 protein] (PMID 33309619)
- GANT 61 inhibits the reaction [Carbon Tetrachloride results in increased expression of SMO mRNA] (PMID 31816328)
- GANT 61 inhibits the reaction [Carbon Tetrachloride results in increased expression of SMO protein] (PMID 31816328)
- alisol B 23-acetate promotes the reaction [Carbon Tetrachloride results in increased expression of SOCS3 mRNA] (PMID 25747392)
- Chenodeoxycholic Acid promotes the reaction [Carbon Tetrachloride results in decreased expression of SOCS3 mRNA] (PMID 25747392)
- alisol B 23-acetate inhibits the reaction [Carbon Tetrachloride results in decreased activity of SOD1 protein] (PMID 37573684)
- Berberine inhibits the reaction [Carbon Tetrachloride results in decreased activity of SOD1 protein] (PMID 21095217)
- Colchicine inhibits the reaction [Carbon Tetrachloride results in decreased activity of SOD1 protein] (PMID 37573684)
- gentian root extract inhibits the reaction [Carbon Tetrachloride results in decreased expression of SOD1 protein] (PMID 37894611)
- Luteolin inhibits the reaction [Carbon Tetrachloride results in increased activity of SOD1 protein] (PMID 19747501)
- Quercetin inhibits the reaction [Carbon Tetrachloride results in decreased activity of SOD1 protein] (PMID 22902988)
- Rutin inhibits the reaction [Carbon Tetrachloride results in decreased activity of SOD1 protein] (PMID 22902988)
- salecan inhibits the reaction [Carbon Tetrachloride results in decreased expression of SOD1 mRNA] (PMID 21725986)
- AK-1 compound inhibits the reaction [Carbon Tetrachloride results in decreased expression of SOD2 mRNA] (PMID 32063085)
- [Carbon Tetrachloride co-treated with Tamoxifen] affects the expression of SOD2 mRNA (PMID 29974145)
- salecan inhibits the reaction [Carbon Tetrachloride results in decreased expression of SOD2 mRNA] (PMID 21725986)
- Glycyrrhetinic Acid inhibits the reaction [Carbon Tetrachloride results in decreased expression of SOD3 mRNA] (PMID 23341968)
- Dimethyl Sulfoxide inhibits the reaction [Carbon Tetrachloride results in increased activity of SORD protein] (PMID 17177172)
- [Carbon Tetrachloride co-treated with Ethanol] results in increased expression of SORL1 mRNA (PMID 30517762)
- [Carbon Tetrachloride co-treated with Ethanol] results in decreased expression of SORT1 mRNA (PMID 30517762)
- Carbon Tetrachloride promotes the reaction [Ethanol results in decreased expression of SOX9 protein] (PMID 28285099)
- [Ethanol co-treated with Carbon Tetrachloride] results in decreased methylation of SOX9 promoter (PMID 28285099)
- [Ethanol co-treated with Carbon Tetrachloride] results in increased expression of SOX9 mRNA (PMID 28285099)
- GANT 61 inhibits the reaction [Carbon Tetrachloride results in increased expression of SOX9 mRNA] (PMID 32996673)
- SOX9 results in increased susceptibility to Carbon Tetrachloride (PMID 32579217)
- [Carbon Tetrachloride co-treated with Ethanol] results in decreased expression of SPHK2 mRNA (PMID 30517762)
- 2-cyano-3,12-dioxooleana-1,9(11)-dien-28-oic acid ethyl amide inhibits the reaction [Carbon Tetrachloride results in increased expression of SPP1 mRNA] (PMID 26443840)
- [Carbon Tetrachloride co-treated with Ethanol] results in increased expression of SPP1 mRNA (PMID 30517762)
- SPP1 protein affects the susceptibility to Carbon Tetrachloride (PMID 16221502)
- Carbon Tetrachloride results in increased expression of and results in increased phosphorylation of SQSTM1 protein (PMID 35405287)
- TRP53BP2 protein affects the reaction [Carbon Tetrachloride results in increased expression of SQSTM1 protein] (PMID 31513885)
- [TRP53BP2 protein affects the susceptibility to Carbon Tetrachloride] which affects the expression of SQSTM1 protein (PMID 31513885)
- [Carbon Tetrachloride co-treated with Ethanol] results in increased expression of SSPN mRNA (PMID 30517762)
- [Carbon Tetrachloride co-treated with Ethanol] results in decreased expression of ST3GAL3 mRNA (PMID 30517762)
- hesperetin analog inhibits the reaction [Carbon Tetrachloride results in increased phosphorylation of STAT1 protein] (PMID 28428136)
- Silymarin inhibits the reaction [Carbon Tetrachloride results in increased phosphorylation of STAT1 protein] (PMID 28428136)
- cryptotanshinone inhibits the reaction [Carbon Tetrachloride results in increased phosphorylation of STAT3 protein] (PMID 38936533)
- cucurbitacin B inhibits the reaction [Carbon Tetrachloride results in increased phosphorylation of STAT3 protein] (PMID 29250925)
- fuzheng huayu inhibits the reaction [Carbon Tetrachloride results in increased phosphorylation of STAT3 protein] (PMID 37003405)
- ganoderic acid A inhibits the reaction [Carbon Tetrachloride results in increased phosphorylation of STAT3 protein] (PMID 34029542)
- lycorine inhibits the reaction [Carbon Tetrachloride results in increased phosphorylation of STAT3 protein] (PMID 38925513)
- SC 560 inhibits the reaction [Carbon Tetrachloride results in increased phosphorylation of STAT3 protein] (PMID 25432964)
- Silymarin inhibits the reaction [Carbon Tetrachloride results in increased phosphorylation of STAT3 protein] (PMID 29250925)
- stattic inhibits the reaction [Carbon Tetrachloride results in increased phosphorylation of STAT3 protein] (PMID 38936533)
- [Carbon Tetrachloride co-treated with Ethanol] results in increased expression of STK39 mRNA (PMID 30517762)
- Carbon Tetrachloride results in increased expression of and affects the localization of TARDBP protein (PMID 35405287)
- Sirolimus inhibits the reaction [Carbon Tetrachloride results in increased expression of and affects the localization of TARDBP protein] (PMID 35405287)
- TBXA2R protein affects the reaction [Carbon Tetrachloride results in increased expression of TNF mRNA] (PMID 22206755)
- TBXA2R protein affects the susceptibility to Carbon Tetrachloride (PMID 22206755)
- [Carbon Tetrachloride co-treated with Ethanol] results in increased expression of TCIRG1 mRNA (PMID 30517762)
- 2-cyano-3,12-dioxooleana-1,9(11)-dien-28-oic acid ethyl amide inhibits the reaction [Carbon Tetrachloride results in increased expression of TGFB1 mRNA] (PMID 26443840)
- 5-(3-(4-(4-benzylpiperazin-1-yl)-N-(4-phenylthiazol-2-yl))propanamide inhibits the reaction [Carbon Tetrachloride results in increased expression of TGFB1 protein] (PMID 35101388)
- alisol B inhibits the reaction [[Dietary Fats co-treated with Carbon Tetrachloride] results in increased expression of TGFB1 mRNA] (PMID 35745142)
- Bee Venoms inhibits the reaction [Carbon Tetrachloride results in increased expression of TGFB1] (PMID 20821823)
- Bezafibrate inhibits the reaction [Carbon Tetrachloride results in increased expression of TGFB1 mRNA] (PMID 40024562)
- bicyclol inhibits the reaction [Carbon Tetrachloride results in increased expression of TGFB1 protein] (PMID 15730626)
- [Carbon Tetrachloride co-treated with Cadmium] results in increased expression of TGFB1 mRNA (PMID 33866181)
- [Carbon Tetrachloride co-treated with Diethylnitrosamine] results in increased expression of TGFB1 mRNA (PMID 26778414)
- Carbon Tetrachloride results in increased expression of and results in increased secretion of TGFB1 protein (PMID 36526012)
- chrysin inhibits the reaction [Carbon Tetrachloride results in increased expression of TGFB1 mRNA] (PMID 26297989)
- cucurbitacin B inhibits the reaction [Carbon Tetrachloride results in increased expression of TGFB1 mRNA] (PMID 29250925)
- delphinidin inhibits the reaction [Carbon Tetrachloride results in increased expression of TGFB1 protein] (PMID 20371262)
- [Dietary Fats co-treated with Carbon Tetrachloride] results in increased expression of TGFB1 mRNA (PMID 35745142)
- Drugs, Chinese Herbal inhibits the reaction [Carbon Tetrachloride results in increased expression of TGFB1 mRNA] (PMID 14991942)
- Drugs, Chinese Herbal inhibits the reaction [Carbon Tetrachloride results in increased expression of TGFB1 protein] (PMID 14991942)
- epigallocatechin gallate inhibits the reaction [Carbon Tetrachloride results in increased expression of TGFB1 mRNA] (PMID 20438794)
- [Ethanol co-treated with Carbon Tetrachloride co-treated with 4-O-methylhonokiol] results in increased expression of TGFB1 mRNA (PMID 28689299)
- fuzheng huayu inhibits the reaction [Carbon Tetrachloride results in increased expression of TGFB1 mRNA] (PMID 38042390)
- ganoderic acid A inhibits the reaction [Carbon Tetrachloride results in increased expression of TGFB1 protein] (PMID 34029542)
- hemistepsin inhibits the reaction [Carbon Tetrachloride results in increased expression of TGFB1 mRNA] (PMID 31830547)
- myricitrin inhibits the reaction [Carbon Tetrachloride results in increased expression of TGFB1 protein] (PMID 25656916)
- naringenin inhibits the reaction [Carbon Tetrachloride results in increased expression of TGFB1 protein] (PMID 23845967)
- Nicotine promotes the reaction [Carbon Tetrachloride results in increased expression of TGFB1 mRNA] (PMID 33640489)
- Nicotine promotes the reaction [Carbon Tetrachloride results in increased expression of TGFB1 protein] (PMID 33640489)
- N-(oxo-5,6-dihydrophenanthridin-2-yl)-N,N-dimethylacetamide hydrochloride inhibits the reaction [Carbon Tetrachloride results in increased expression of TGFB1 mRNA] (PMID 27318789)
- oxymatrine inhibits the reaction [Carbon Tetrachloride results in increased expression of TGFB1 protein] (PMID 18395914)
- Phycocyanin inhibits the reaction [Carbon Tetrachloride results in increased expression of TGFB1 mRNA] (PMID 20227401)
- phyllanthin inhibits the reaction [Carbon Tetrachloride results in increased expression of TGFB1 protein] (PMID 26337812)
- puerarin inhibits the reaction [Carbon Tetrachloride results in increased expression of TGFB1 mRNA] (PMID 27318789)
- Quercetin inhibits the reaction [Carbon Tetrachloride results in increased expression of TGFB1 protein] (PMID 22902988)
- Rutin inhibits the reaction [Carbon Tetrachloride results in increased expression of TGFB1 protein] (PMID 22902988)
- S-Adenosylmethionine inhibits the reaction [Carbon Tetrachloride results in increased expression of TGFB1 protein] (PMID 15983038)
- Selenium promotes the reaction [Drugs, Chinese Herbal inhibits the reaction [Carbon Tetrachloride results in increased expression of TGFB1 mRNA]] (PMID 14991942)
- Selenium promotes the reaction [Drugs, Chinese Herbal inhibits the reaction [Carbon Tetrachloride results in increased expression of TGFB1 protein]] (PMID 14991942)
- Silymarin inhibits the reaction [Carbon Tetrachloride results in increased expression of TGFB1 mRNA] (PMID 26297989, 29250925, 32956689)
- Silymarin inhibits the reaction [Carbon Tetrachloride results in increased expression of TGFB1 protein] (PMID 22386810, 32956689)
- Sirolimus inhibits the reaction [Carbon Tetrachloride results in increased expression of TGFB1 protein] (PMID 35405287)
- STF 083010 inhibits the reaction [Carbon Tetrachloride results in increased expression of TGFB1 mRNA] (PMID 30538632)
- TGFB1 affects the reaction [Carbon Tetrachloride results in increased expression of TGFB1 mRNA] (PMID 16579972)
- TGFB1 affects the reaction [Carbon Tetrachloride results in increased expression of TGFB1 protein] (PMID 16579972)
- tianhuang inhibits the reaction [Carbon Tetrachloride results in increased expression of TGFB1 mRNA] (PMID 38042390)
- Tretinoin inhibits the reaction [Carbon Tetrachloride results in increased expression of TGFB1 protein] (PMID 18397230)
- Vildagliptin inhibits the reaction [Carbon Tetrachloride results in increased expression of TGFB1 mRNA] (PMID 32956689)
- Vildagliptin inhibits the reaction [Carbon Tetrachloride results in increased expression of TGFB1 protein] (PMID 32956689)
- VWF gene mutant form inhibits the reaction [Carbon Tetrachloride results in increased expression of TGFB1 mRNA] (PMID 28527913)
- [Carbon Tetrachloride co-treated with 1-trifluoromethoxyphenyl-3-(1-propionylpiperidine-4-yl)urea] results in increased expression of TGFB2 mRNA (PMID 25827057)
- GSK5182 inhibits the reaction [Carbon Tetrachloride results in increased expression of TGFB2 mRNA] (PMID 34191077)
- GSK5182 inhibits the reaction [Carbon Tetrachloride results in increased secretion of TGFB2 protein] (PMID 34191077)
- VWF gene mutant form inhibits the reaction [Carbon Tetrachloride results in increased expression of TGFB2 mRNA] (PMID 28527913)
- [Carbon Tetrachloride co-treated with 1-trifluoromethoxyphenyl-3-(1-propionylpiperidine-4-yl)urea] results in increased expression of TGFB3 mRNA (PMID 25827057)
- [Carbon Tetrachloride co-treated with Diethylnitrosamine] results in increased expression of TGFBR1 mRNA (PMID 26778414)
- phyllanthin inhibits the reaction [Carbon Tetrachloride results in increased expression of TGFBR1 protein] (PMID 26337812)
- tetramethylpyrazine inhibits the reaction [Carbon Tetrachloride results in increased expression of TGFBR1 mRNA] (PMID 27477297)
- tetramethylpyrazine inhibits the reaction [Carbon Tetrachloride results in increased expression of TGFBR1 protein] (PMID 27477297)
- [Carbon Tetrachloride co-treated with Diethylnitrosamine] results in increased expression of TGFBR2 mRNA (PMID 26778414)
- 2-cyano-3,12-dioxooleana-1,9(11)-dien-28-oic acid ethyl amide inhibits the reaction [Carbon Tetrachloride results in increased expression of TGFBR3 mRNA] (PMID 26443840)
- [Carbon Tetrachloride co-treated with Ethanol] results in increased expression of TGM2 mRNA (PMID 30517762)
- [Carbon Tetrachloride co-treated with 1-trifluoromethoxyphenyl-3-(1-propionylpiperidine-4-yl)urea] results in increased expression of THBS1 mRNA (PMID 25827057)
- [Carbon Tetrachloride co-treated with Ethanol] results in increased expression of THBS1 mRNA (PMID 30517762)
- [Carbon Tetrachloride co-treated with 1-trifluoromethoxyphenyl-3-(1-propionylpiperidine-4-yl)urea] results in increased expression of THBS2 mRNA (PMID 25827057)
- [Carbon Tetrachloride co-treated with Ethanol] results in increased expression of THBS4 mRNA (PMID 30517762)
- 2-cyano-3,12-dioxooleana-1,9(11)-dien-28-oic acid ethyl amide inhibits the reaction [Carbon Tetrachloride results in increased expression of TIMP1 mRNA] (PMID 26443840)
- acanthoic acid inhibits the reaction [Carbon Tetrachloride results in increased expression of TIMP1 protein] (PMID 24802811)
- Anthocyanins inhibits the reaction [Carbon Tetrachloride results in increased expression of TIMP1 protein] (PMID 30056145)
- [calcipotriene co-treated with Carbon Tetrachloride] results in increased expression of TIMP1 mRNA (PMID 38992766)
- [Carbon Tetrachloride co-treated with Cadmium] results in increased expression of TIMP1 mRNA (PMID 33866181)
- [Chlordecone co-treated with Carbon Tetrachloride] results in increased expression of TIMP1 mRNA (PMID 26853152)
- epigallocatechin gallate inhibits the reaction [Carbon Tetrachloride results in increased expression of TIMP1 mRNA] (PMID 20438794)
- GSK5182 inhibits the reaction [Carbon Tetrachloride results in increased expression of TIMP1 mRNA] (PMID 34191077)
- hemistepsin inhibits the reaction [Carbon Tetrachloride results in increased expression of TIMP1 mRNA] (PMID 31830547)
- hemistepsin inhibits the reaction [Carbon Tetrachloride results in increased expression of TIMP1 protein] (PMID 31830547)
- (+)-JQ1 compound inhibits the reaction [Carbon Tetrachloride results in increased expression of TIMP1 mRNA] (PMID 26644586)
- Oleanolic Acid analog inhibits the reaction [Carbon Tetrachloride results in increased expression of TIMP1 mRNA] (PMID 17922224)
- SC 560 inhibits the reaction [Carbon Tetrachloride results in increased expression of TIMP1 protein] (PMID 25432964)
- Silymarin inhibits the reaction [Carbon Tetrachloride results in increased expression of TIMP1 protein] (PMID 32956689)
- [Tetrachlorodibenzodioxin co-treated with Carbon Tetrachloride] results in increased expression of TIMP1 mRNA (PMID 27693115)
- Ursolic Acid inhibits the reaction [Carbon Tetrachloride results in increased expression of TIMP1 mRNA] (PMID 39500482)
- Ursolic Acid inhibits the reaction [Carbon Tetrachloride results in increased expression of TIMP1 protein] (PMID 39500482)
- [Verteporfin co-treated with Carbon Tetrachloride] results in increased expression of TIMP1 mRNA (PMID 38992766)
- Verteporfin inhibits the reaction [[calcipotriene co-treated with Carbon Tetrachloride] results in increased expression of TIMP1 mRNA] (PMID 38992766)
- Vildagliptin inhibits the reaction [Carbon Tetrachloride results in increased expression of TIMP1 protein] (PMID 32956689)
- [Carbon Tetrachloride co-treated with 1-trifluoromethoxyphenyl-3-(1-propionylpiperidine-4-yl)urea] results in increased expression of TIMP2 mRNA (PMID 25827057)
- hemistepsin inhibits the reaction [Carbon Tetrachloride results in increased expression of TIMP2 mRNA] (PMID 31830547)
- hemistepsin inhibits the reaction [Carbon Tetrachloride results in increased expression of TIMP2 protein] (PMID 31830547)
- ginkgolide A inhibits the reaction [Carbon Tetrachloride results in decreased expression of TJP1 protein] (PMID 31697926)
- [Carbon Tetrachloride co-treated with Ethanol] results in increased expression of TLR13 mRNA (PMID 30517762)
- ferulic acid inhibits the reaction [Carbon Tetrachloride results in increased expression of TLR2 mRNA] (PMID 21291945)
- ferulic acid inhibits the reaction [Carbon Tetrachloride results in increased expression of TLR2 protein] (PMID 21291945)
- Quercetin inhibits the reaction [Carbon Tetrachloride results in increased expression of TLR2 mRNA] (PMID 27601294)
- Quercetin inhibits the reaction [Carbon Tetrachloride results in increased expression of TLR2 protein] (PMID 26218279, 27601294)
- 2-cyano-3,12-dioxooleana-1,9(11)-dien-28-oic acid ethyl amide inhibits the reaction [Carbon Tetrachloride results in increased expression of TLR4 mRNA] (PMID 26443840)
- [Carbon Tetrachloride co-treated with Ethanol] results in increased expression of TLR4 mRNA (PMID 30517762)
- ferulic acid inhibits the reaction [Carbon Tetrachloride results in increased expression of TLR4 mRNA] (PMID 21291945)
- ferulic acid inhibits the reaction [Carbon Tetrachloride results in increased expression of TLR4 protein] (PMID 21291945)
- gentian root extract inhibits the reaction [Carbon Tetrachloride results in increased expression of TLR4 mRNA] (PMID 37894611)
- gentian root extract inhibits the reaction [Carbon Tetrachloride results in increased expression of TLR4 protein] (PMID 37894611)
- ginkgolide A inhibits the reaction [Carbon Tetrachloride results in increased expression of TLR4 protein] (PMID 31697926)
- Quercetin inhibits the reaction [Carbon Tetrachloride results in increased expression of TLR4 mRNA] (PMID 27601294)
- Quercetin inhibits the reaction [Carbon Tetrachloride results in increased expression of TLR4 protein] (PMID 26218279, 27601294)
- [Carbon Tetrachloride co-treated with Ethanol] results in decreased expression of TLR5 mRNA (PMID 30517762)
- [Carbon Tetrachloride co-treated with Ethanol] results in increased expression of TLR6 mRNA (PMID 30517762)
- 2-cyano-3,12-dioxooleana-1,9(11)-dien-28-oic acid ethyl amide inhibits the reaction [Carbon Tetrachloride results in increased expression of TNF mRNA] (PMID 26443840)
- (4-(((2-(3-fluoro-4-(trifluoromethyl)phenyl)-4-methyl-1,3-thiazol-5-yl)methyl)sulfanyl)-2-methylphenoxy)acetic acid inhibits the reaction [Carbon Tetrachloride results in increased expression of TNF mRNA] (PMID 18622026)
- 5-(3-(4-(4-benzylpiperazin-1-yl)-N-(4-phenylthiazol-2-yl))propanamide inhibits the reaction [Carbon Tetrachloride results in increased expression of TNF protein] (PMID 35101388)
- acanthoic acid inhibits the reaction [Carbon Tetrachloride results in increased expression of TNF protein] (PMID 24802811)
- AK-1 compound inhibits the reaction [Carbon Tetrachloride results in increased expression of TNF mRNA] (PMID 32063085)
- AK-1 compound inhibits the reaction [Carbon Tetrachloride results in increased expression of TNF protein] (PMID 32063085)
- alisol B 23-acetate inhibits the reaction [Carbon Tetrachloride results in increased expression of TNF mRNA] (PMID 37573684)
- alisol B 23-acetate inhibits the reaction [Carbon Tetrachloride results in increased expression of TNF protein] (PMID 37573684)
- alisol B inhibits the reaction [[Dietary Fats co-treated with Carbon Tetrachloride] results in increased expression of TNF mRNA] (PMID 35745142)
- AM 281 inhibits the reaction [Carbon Tetrachloride results in increased expression of TNF mRNA] (PMID 29033935)
- AM 281 inhibits the reaction [Carbon Tetrachloride results in increased expression of TNF protein] (PMID 29033935)
- baicalin inhibits the reaction [Carbon Tetrachloride results in increased expression of TNF mRNA] (PMID 18187930)
- baicalin inhibits the reaction [Carbon Tetrachloride results in increased expression of TNF protein] (PMID 18187930)
- Bee Venoms inhibits the reaction [Carbon Tetrachloride results in increased secretion of TNF protein] (PMID 20821823)
- Berberine inhibits the reaction [Carbon Tetrachloride results in increased expression of TNF protein] (PMID 21095217)
- bicyclol inhibits the reaction [Carbon Tetrachloride results in increased expression of TNF protein] (PMID 15730626)
- bifendate inhibits the reaction [Carbon Tetrachloride results in increased expression of TNF protein] (PMID 24975834)
- [calcipotriene co-treated with Carbon Tetrachloride] results in increased expression of TNF mRNA (PMID 38992766)
- [Carbon Tetrachloride co-treated with Diethylnitrosamine] results in increased expression of TNF mRNA (PMID 26778414)
- Carbon Tetrachloride results in increased expression of and results in increased secretion of TNF protein (PMID 19793341, 24973641, 32289347)
- Colchicine inhibits the reaction [Carbon Tetrachloride results in increased expression of TNF mRNA] (PMID 37573684)
- Colchicine inhibits the reaction [Carbon Tetrachloride results in increased expression of TNF protein] (PMID 37573684)
- cucurbitacin B inhibits the reaction [Carbon Tetrachloride results in increased expression of TNF protein] (PMID 29250925)
- delphinidin inhibits the reaction [Carbon Tetrachloride results in increased expression of TNF protein] (PMID 20371262)
- [Dietary Fats co-treated with Carbon Tetrachloride] results in increased expression of TNF mRNA (PMID 35745142)
- [Diethylnitrosamine co-treated with Carbon Tetrachloride] results in increased expression of TNF protein (PMID 38798245)
- epigallocatechin gallate affects the reaction [Carbon Tetrachloride results in increased expression of TNF mRNA] (PMID 20438794)
- epigallocatechin gallate inhibits the reaction [Carbon Tetrachloride results in increased expression of TNF protein] (PMID 20438794)
